ectoine biosynthesis

5 reactions in ModelSEED biochemistry, ordered through shared intermediates.

1. ATP:L-aspartate 4-phosphotransferase (rxn00337): ATP + L-Aspartate <=> ADP + 4-Phospho-L-aspartate. EC 2.7.2.4; dG'0 4.6 +/- 0.0 kcal/mol (openTECR)
2. L-Aspartate-4-semialdehyde:NADP+ oxidoreductase (phosphorylating) (rxn01643): NADP + Phosphate + L-Aspartate4-semialdehyde <=> NADPH + H+ + 4-Phospho-L-aspartate. EC 1.2.1.11; dG'0 -2.1 +/- 1.0 kcal/mol (openTECR)
3. L-2,4-diaminobutyrate:2-oxoglutarate 4-aminotransferase (rxn04786): L-Glutamate + L-Aspartate4-semialdehyde <=> 2-Oxoglutarate + L-2,4-Diaminobutyrate. EC 2.6.1.-, 2.6.1.76
4. L-2,4-diaminobutyrate acetyltransferase (rxn04787): Acetyl-CoA + L-2,4-Diaminobutyrate <=> CoA + H+ + N-gamma-Acetyldiaminobutyrate. EC 2.3.1.178; dG'0 -5.2 +/- 0.5 kcal/mol (eQuilibrator)
5. Ectoine hydro-lyase (rxn04788): H2O + Ectoine => N-gamma-Acetyldiaminobutyrate. EC 4.2.1.108

Classes: Amine and Polyamine Biosynthesis